Phylloquinone degradation: steps and enzymes across species

Class: Cofactor degradation. Curated in 1 organisms.

Members:
- Cytochrome P450 4F11 (EC 1.14.14.1, 1.14.14.79, 1.14.14.80, 1.14.14.78), 1 protein: an organic molecule + reduced [NADPH--hemoprotein reductase] + O2 = an alcohol + oxidized [NADPH--hemoprotein reductase] + H2O + H(+); an omega-methyl-long-chain fatty acid + reduced [NADPH--hemoprotein reductase] + O2 = an omega-hydroxy-long-chain fatty acid + oxidized [NADPH--hemoprotein reductase] + H2O + H(+); dodecanoate + reduced [NADPH--hemoprotein reductase] + O2 = 12-hydroxydodecanoate + oxidized [NADPH--hemoprotein reductase] + H2O + H(+); hexadecanoate + reduced [NADPH--hemoprotein reductase] + O2 = 16-hydroxyhexadecanoate + oxidized [NADPH--hemoprotein reductase] + H2O + H(+); (9Z)-octadecenoate + reduced [NADPH--hemoprotein reductase] + O2 = 18-hydroxy-(9Z)-octadecenoate + oxidized [NADPH--hemoprotein reductase] + H2O + H(+); (5Z,8Z,11Z,14Z)-eicosatetraenoate + reduced [NADPH--hemoprotein reductase] + O2 = 20-hydroxy-(5Z,8Z,11Z,14Z)-eicosatetraenoate + oxidized [NADPH--hemoprotein reductase] + H2O + H(+); (4Z,7Z,10Z,13Z,16Z,19Z)-docosahexaenoate + reduced [NADPH--hemoprotein reductase] + O2 = 22-hydroxy-(4Z,7Z,10Z,13Z,16Z,19Z)-docosahexaenoate + oxidized [NADPH--hemoprotein reductase] + H2O + H(+); 8-hydroxy-(5Z,9E,11Z,14Z)-eicosatetraenoate + reduced [NADPH--hemoprotein reductase] + O2 = 8,20-dihydroxy-(5Z,9E,11Z,14Z)-eicosatetraenoate + oxidized [NADPH--hemoprotein reductase] + H2O + H(+); 3-hydroxyhexadecanoate + reduced [NADPH--hemoprotein reductase] + O2 = 3,16-dihydroxyhexadecanoate + oxidized [NADPH--hemoprotein reductase] + H2O + H(+); 3-hydroxyoctadecanoate + reduced [NADPH--hemoprotein reductase] + O2 = 3,18-dihydroxyoctadecanoate + oxidized [NADPH--hemoprotein reductase] + H2O + H(+); phylloquinone + reduced [NADPH--hemoprotein reductase] + O2 = omega-hydroxyphylloquinone + oxidized [NADPH--hemoprotein reductase] + H2O + H(+); menaquinone-4 + reduced [NADPH--hemoprotein reductase] + O2 = omega-hydroxymenaquinone-4 + oxidized [NADPH--hemoprotein reductase] + H2O + H(+); 2-hexyl-5-pentylresorcinol + reduced [NADPH--hemoprotein reductase] + O2 = 2-hexyl-5-(5-hydroxypentyl)resorcinol + oxidized [NADPH--hemoprotein reductase] + H2O + H(+); 2-hexyl-5-heptylresorcinol + reduced [NADPH--hemoprotein reductase] + O2 = 2-hexyl-5-(7-hydroxyheptyl)resorcinol + oxidized [NADPH--hemoprotein reductase] + H2O + H(+); 12-hydroxy-(5Z,8Z,10E,14Z)-eicosatetraenoate + reduced [NADPH--hemoprotein reductase] + O2 = 12,20-dihydroxy-(5Z,8Z,10E,14Z)-eicosatetraenoate + oxidized [NADPH--hemoprotein reductase] + H2O + H(+); 15-hydroxy-(5Z,8Z,11Z,13E)-eicosatetraenoate + reduced [NADPH--hemoprotein reductase] + O2 = 15,20-dihydroxy-(5Z,8Z,11Z,13E)-eicosatetraenoate + oxidized [NADPH--hemoprotein reductase] + H2O + H(+)
- Cytochrome P450 4F2 (EC 1.14.14.1, 1.14.14.79, 1.14.14.94, 1.14.14.78), 1 protein: an organic molecule + reduced [NADPH--hemoprotein reductase] + O2 = an alcohol + oxidized [NADPH--hemoprotein reductase] + H2O + H(+); (5Z,8Z,11Z,14Z)-eicosatetraenoate + reduced [NADPH--hemoprotein reductase] + O2 = 20-hydroxy-(5Z,8Z,11Z,14Z)-eicosatetraenoate + oxidized [NADPH--hemoprotein reductase] + H2O + H(+); (5Z,8Z,11Z)-eicosatrienoate + reduced [NADPH--hemoprotein reductase] + O2 = 20-hydroxy-(5Z,8Z,11Z)-eicosatrienoate + oxidized [NADPH--hemoprotein reductase] + H2O + H(+); (5Z,8Z,11Z,14Z,17Z)-eicosapentaenoate + reduced [NADPH--hemoprotein reductase] + O2 = 20-hydroxy-(5Z,8Z,11Z,14Z,17Z)-eicosapentaenoate + oxidized [NADPH--hemoprotein reductase] + H2O + H(+); (4Z,7Z,10Z,13Z,16Z,19Z)-docosahexaenoate + reduced [NADPH--hemoprotein reductase] + O2 = 22-hydroxy-(4Z,7Z,10Z,13Z,16Z,19Z)-docosahexaenoate + oxidized [NADPH--hemoprotein reductase] + H2O + H(+); 8,9-epoxy-(5Z,11Z,14Z)-eicosatrienoate + reduced [NADPH--hemoprotein reductase] + O2 = 20-hydroxy-8,9-epoxy-(5Z,11Z,14Z)-eicosatrienoate + oxidized [NADPH--hemoprotein reductase] + H2O + H(+); (9S,10R)-epoxy-octadecanoate + reduced [NADPH--hemoprotein reductase] + O2 = 18-hydroxy-(9S,10R)-epoxy-octadecanoate + oxidized [NADPH--hemoprotein reductase] + H2O + H(+); (9R,10S)-epoxy-octadecanoate + reduced [NADPH--hemoprotein reductase] + O2 = 18-hydroxy-(9R,10S)-epoxy-octadecanoate + oxidized [NADPH--hemoprotein reductase] + H2O + H(+); 12,13-epoxy-(9Z)-octadecenoate + reduced [NADPH--hemoprotein reductase] + O2 = 18-hydroxy-12,13-epoxy-(9Z)-octadecenoate + oxidized [NADPH--hemoprotein reductase] + H2O + H(+); 9,10-epoxy-(12Z)-octadecenoate + reduced [NADPH--hemoprotein reductase] + O2 = 18-hydroxy-9,10-epoxy-(12Z)-octadecenoate + oxidized [NADPH--hemoprotein reductase] + H2O + H(+); 8-hydroxy-(5Z,9E,11Z,14Z)-eicosatetraenoate + reduced [NADPH--hemoprotein reductase] + O2 = 8,20-dihydroxy-(5Z,9E,11Z,14Z)-eicosatetraenoate + oxidized [NADPH--hemoprotein reductase] + H2O + H(+); 12-hydroxy-(5Z,8Z,10E,14Z)-eicosatetraenoate + reduced [NADPH--hemoprotein reductase] + O2 = 12,20-dihydroxy-(5Z,8Z,10E,14Z)-eicosatetraenoate + oxidized [NADPH--hemoprotein reductase] + H2O + H(+); 12-hydroxyoctadecanoate + reduced [NADPH--hemoprotein reductase] + O2 = 12,18-dihydroxyoctadecanoate + oxidized [NADPH--hemoprotein reductase] + H2O + H(+); docosanoate + reduced [NADPH--hemoprotein reductase] + O2 = 22-hydroxydocosanoate + oxidized [NADPH--hemoprotein reductase] + H2O + H(+); 22-hydroxydocosanoate + reduced [NADPH--hemoprotein reductase] + O2 = 22-oxodocosanoate + oxidized [NADPH--hemoprotein reductase] + 2 H2O + H(+); 22-oxodocosanoate + reduced [NADPH--hemoprotein reductase] + O2 = docosanedioate + oxidized [NADPH--hemoprotein reductase] + H2O + 2 H(+); tetracosanoate + reduced [NADPH--hemoprotein reductase] + O2 = 24-hydroxytetracosanoate + oxidized [NADPH--hemoprotein reductase] + H2O + H(+); hexacosanoate + reduced [NADPH--hemoprotein reductase] + O2 = 26-hydroxyhexacosanoate + oxidized [NADPH--hemoprotein reductase] + H2O + H(+); 26-hydroxyhexacosanoate + reduced [NADPH--hemoprotein reductase] + O2 = 26-oxohexacosanoate + oxidized [NADPH--hemoprotein reductase] + 2 H2O + H(+); 26-oxohexacosanoate + reduced [NADPH--hemoprotein reductase] + O2 = hexacosanedioate + oxidized [NADPH--hemoprotein reductase] + H2O + 2 H(+); 3-hydroxyoctadecanoate + reduced [NADPH--hemoprotein reductase] + O2 = 3,18-dihydroxyoctadecanoate + oxidized [NADPH--hemoprotein reductase] + H2O + H(+); 3-hydroxyhexadecanoate + reduced [NADPH--hemoprotein reductase] + O2 = 3,16-dihydroxyhexadecanoate + oxidized [NADPH--hemoprotein reductase] + H2O + H(+); leukotriene B4 + reduced [NADPH--hemoprotein reductase] + O2 = 20-hydroxy-leukotriene B4 + oxidized [NADPH--hemoprotein reductase] + H2O + H(+); 6-trans-leukotriene B4 + reduced [NADPH--hemoprotein reductase] + O2 = 20-hydroxy-6-trans-leukotriene B4 + oxidized [NADPH--hemoprotein reductase] + H2O + H(+); lipoxin A4 + reduced [NADPH--hemoprotein reductase] + O2 = 20-hydroxy-lipoxin A4 + oxidized [NADPH--hemoprotein reductase] + H2O + H(+); menaquinone-4 + reduced [NADPH--hemoprotein reductase] + O2 = omega-hydroxymenaquinone-4 + oxidized [NADPH--hemoprotein reductase] + H2O + H(+); phylloquinone + reduced [NADPH--hemoprotein reductase] + O2 = omega-hydroxyphylloquinone + oxidized [NADPH--hemoprotein reductase] + H2O + H(+); (+)-alpha-tocopherol + reduced [NADPH--hemoprotein reductase] + O2 = 13-hydroxy-alpha-tocopherol + oxidized [NADPH--hemoprotein reductase] + H2O + H(+); gamma-tocopherol + NADPH + O2 + H(+) = 13-hydroxy-gamma-tocopherol + NADP(+) + H2O
